Organism: Photobacterium profundum (strain SS9)

Sub-pathway: precorrin-2 from uroporphyrinogen III
Step 1 of 1: Siroheme synthase, gene cysG (PBPRA3312), UniProt Q6LM67, EC 2.1.1.107, 1.3.1.76, 4.99.1.4
  uroporphyrinogen III + 2 S-adenosyl-L-methionine = precorrin-2 + 2 S-adenosyl-L-homocysteine + H(+) [RHEA:32459]
  precorrin-2 + NAD(+) = sirohydrochlorin + NADH + 2 H(+) [RHEA:15613]
  siroheme + 2 H(+) = sirohydrochlorin + Fe(2+) [RHEA:24360]
  Evidence for the pathway: by sequence model

Sub-pathway: sirohydrochlorin from precorrin-2
Step 1 of 1: Siroheme synthase, gene cysG (PBPRA3312), UniProt Q6LM67, EC 2.1.1.107, 1.3.1.76, 4.99.1.4
  uroporphyrinogen III + 2 S-adenosyl-L-methionine = precorrin-2 + 2 S-adenosyl-L-homocysteine + H(+) [RHEA:32459]
  precorrin-2 + NAD(+) = sirohydrochlorin + NADH + 2 H(+) [RHEA:15613]
  siroheme + 2 H(+) = sirohydrochlorin + Fe(2+) [RHEA:24360]
  Evidence for the pathway: by sequence model

Sub-pathway: siroheme from sirohydrochlorin
Step 1 of 1: Siroheme synthase, gene cysG (PBPRA3312), UniProt Q6LM67, EC 2.1.1.107, 1.3.1.76, 4.99.1.4
  uroporphyrinogen III + 2 S-adenosyl-L-methionine = precorrin-2 + 2 S-adenosyl-L-homocysteine + H(+) [RHEA:32459]
  precorrin-2 + NAD(+) = sirohydrochlorin + NADH + 2 H(+) [RHEA:15613]
  siroheme + 2 H(+) = sirohydrochlorin + Fe(2+) [RHEA:24360]
  Function: Multifunctional enzyme that catalyzes the SAM-dependent methylations of uroporphyrinogen III at position C-2 and C-7 to form precorrin-2 via precorrin-1. Then it catalyzes the NAD-dependent ring dehydrogenation of precorrin-2 to yield sirohydrochlorin. Finally, it catalyzes the ferrochelation of sirohydrochlorin to yield siroheme.
  Evidence for the pathway: by sequence model

Pathway: siroheme biosynthesis (porphyrin-containing compound metabolism) in Photobacterium profundum (strain SS9).
